Pathway figure: Unraveling the mechanism of BRCA2 in homologous recombination
Paper: Unraveling the mechanism of BRCA2 in homologous recombination. William K. Holloman. Nat Struct Mol Biol. ;18(7):748-754. PMC3647347, F1

Caption: Schematics are shown illustrating how repair of DNA with a DSB or ssDNA gap could initiate by HR. Both pathways begin with invasion of a ssDNA tract (step i or i-a) into a homologous DNA sequence. In DSB repair the D-loop formed after invasion of the ssDNA tail (step ii) is extended by DNA synthesis (step iii) until it can pair with, or capture, the second end through exposed complementary sequence. The 3′ strand of the second end serves as a primer for fill-in synthesis (step iv). Additional processing of the intermediates and several subsequent steps results in a repaired chromosome. In the other pathway, termed post-replication repair, a ssDNA gap generated during DNA replication of a damaged template (step i-a) invades the undamaged homologous sequence present in the sister chromatid (step ii-a). By branch migration through a short tract the 3′ end of the broken strand switches templates (step iii-a) and then serves as primer for fill-in synthesis (step iv-a). After additional steps the intermediate is resolved and repair is completed.
